Relations of Homo sapiens PRKAA2 in Comparative Toxicogenomics Database, through Pathway Commons
Pathway Commons computed the links between genes from records about chemicals. Many just mean that two genes share a chemical or a treatment in the cited papers.

PRKAA2 catalyses a step that precedes the step catalysed by AGT [PMID 16003179, 18482975]; IL1B [PMID 21145922]; LPL [PMID 15910848, 18482975]; PPARD [PMID 18482975, 29289645].
PRKAA2 changes the state of ACACA [PMID 11052978, 14985505, 15024086, 15107497, 15371448, 15383373 and 122 more]; AHR [PMID 18180859, 29724254, 29753072, 32376357]; AR [PMID 12970580, 24555532, 29753072]; AREG [PMID 22820758, 23159501, 23548138, 29753072]; ATF6 [PMID 19675143, 20554909, 29753072]; ATP5PF [PMID 15949477, 21145922]; BAK1 [PMID 28189646, 29753072]; BCL2 [PMID 17136320, 21145922]; BCL2L1 [PMID 28189646, 29753072]; BID [PMID 12576300, 17265450, 19464277, 21145922, 23660334, 29753072]; CACNA1C [PMID 25575725]; CASP1 [PMID 28814068, 29753072, 30878009, 31313453, 31836503, 33159583 and 2 more]; CASP3 [PMID 16946128, 19464277, 20554909, 21145922, 23660334, 26472149 and 14 more]; CASP9 [PMID 19675143, 26867688, 29753072, 32985769, 34718062]; CCL2 [PMID 10359894, 10919993, 17618502, 20026096, 20801209, 21652769 and 4 more]; CCL5 [PMID 10359894, 10919993, 29753072, 32487172]; CDKN2A [PMID 29753072, 31551408]; CREB1 [PMID 25575725]; CRP [PMID 19675143, 29753072]; CSF2 [PMID 10051702, 10645887, 11694458, 17618502, 19460412, 20801209 and 6 more]; CSF3 [PMID 20026096, 29753072]; CXCL1 [PMID 23638009, 25219656, 27377055, 28555929, 29753072, 31822346]; CXCL8 [PMID 10051702, 10359894, 10919993, 15744755, 17450221, 17618502 and 30 more]; CYP1A1 [PMID 18180859, 29724254, 29753072, 32376357]; DNMT1 [PMID 29753072, 31551408].
PRKAA2 changes the state of DNMT3B [PMID 29753072, 31551408]; EP300 [PMID 17395887, 29753072]; EREG [PMID 29703138, 29753072]; ESR1 [PMID 15253042, 29753072]; EZH2 [PMID 29753072, 31551408]; FGF2 [PMID 29753072, 31026735]; GHRL [PMID 15998659, 18482975]; HSPA1A [PMID 19675143, 29753072]; IFNG [PMID 19159656, 28253935, 29202419, 29753072, 32620109]; IL10 [PMID 17618502, 23638009, 26588473, 29753072, 32620109]; IL13 [PMID 29753072, 32725971, 36549504]; IL17A [PMID 29753072, 31086988, 35670047]; IL18 [PMID 17630318, 29753072]; IL1A [PMID 21818627, 23962744, 28341207, 29103985, 29753072]; IL1B [PMID 15744755, 17618502, 18406506, 18700232, 20026096, 20801209 and 17 more]; IL2 [PMID 21145922, 22429591]; IL24 [PMID 29703138, 29753072]; IL4 [PMID 19159656, 23618096, 29753072]; IL5 [PMID 26588473, 29753072, 32725971]; IL6 [PMID 11216681, 15744755, 17301066, 17450221, 17618502, 17630318 and 40 more]; IL7 [PMID 20026096, 29753072]; KDM2A [PMID 29753072, 31551408]; LYZ [PMID 29753072, 31301536]; MMP1 [PMID 19337515, 29731195, 29753072]; MMP2 [PMID 11929863, 17561096, 21145922, 26179980, 29559844, 29753072].
PRKAA2 changes the state of MMP9 [PMID 29716632, 29753072, 35247514]; MUC5AC [PMID 29753072, 29787794]; NFKB1 [PMID 16890772, 29753072]; NOS2 [PMID 21145922]; NOTCH1 [PMID 29753072, 33159583]; PARP1 [PMID 20068231, 21145922, 23186163, 23312004, 23382195, 24100277 and 4 more]; PDGFB [PMID 28189646, 29753072]; PPY [PMID 15998659, 18482975]; PRNP [PMID 19697239, 21145922]; PTGS2 [PMID 17395887, 29753072]; PTK2 [PMID 16124896, 16946128, 17680010, 17888894, 19464277, 19573573 and 10 more]; PYY [PMID 15998659, 18482975]; RELA [PMID 16890772, 21665565, 29753072]; RPS6; TET1 [PMID 29753072, 31551408]; TGFA [PMID 22820758, 24555532, 29753072]; TGFB1 [PMID 11216681, 15744755, 29753072]; TIMP1 [PMID 29716632, 29753072, 31743964]; TNF [PMID 8886760, 10919993, 15613243, 15744755, 16705808, 17301066 and 26 more]; TP53 [PMID 9733514, 9733515, 9843217, 9925639, 10435622, 11546806 and 6 more]; TSLP [PMID 18049884, 29753072, 31743964]; VEGFA [PMID 17630318, 29703138, 29753072, 31026735].
PRKAA2 controls consumption of N-nitrosodiethylamine [PMID 21548882]; ethanol [PMID 21145922].
PRKAA2 controls expression of CYP4F2 [PMID 21205922]; FASN [PMID 18482975]; HMOX1 [PMID 25575725]; HSPA5; NR0B2 [PMID 26044878]; SOD2 [PMID 25575725]; TP53 [PMID 21548882].
PRKAA2 controls production of reactive oxygen species [PMID 21145922]; triglyceride [PMID 18482975].
PRKAA2 has its expression controlled by NOG [PMID 27188386]; TGFB1 [PMID 30165855].
PRKAA2 has its state changed by EVA1A [PMID 36078115]; PKM [PMID 18482975]; SIRT1 [PMID 18482975]; STK11 [PMID 8779952, 11018120, 11797013, 12391032, 12413941, 14511394 and 144 more].
PRKAA2 is affected by (+)-taxifolin [PMID 23691032]; (-)-matairesinol [PMID 23691032]; 17beta-estradiol [PMID 30165855]; 4-hydroxy-TEMPO [PMID 21145922]; AICA ribonucleotide [PMID 16837613, 16873680, 18482975]; Arctiin [PMID 23691032]; Copper [PMID 30911355]; Glucose [PMID 18482975, 19052259]; Glyphosate [PMID 31295307]; N(alpha)-methyl-L-tryptophan [PMID 31054353]; N-methyl-4-phenylpyridinium [PMID 36078115]; Niacin [PMID 14749208]; Nicotinic acid [PMID 14749208]; Resveratrol [PMID 16873680, 17438283, 17464184, 18482975, 20080969]; Schizandrin A [PMID 23691032]; acadesine [PMID 36044967]; aflatoxin B1 [PMID 19770486, 22100608, 27153756]; aflatoxin M1 [PMID 30928695]; amiodarone [PMID 23912912]; amosite asbestos [PMID 29626692]; aristolochic acid A [PMID 33212167]; bafilomycin A1 [PMID 37481222]; benzo[a]pyrene [PMID 27901495]; benzo[a]pyrene diol epoxide I [PMID 20018196]; bisphenol A [PMID 36232920].
PRKAA2 is affected by bortezomib [PMID 37481222]; butanal [PMID 26079696]; caffeine [PMID 35688186]; capsaicin [PMID 36044967]; chelator [PMID 30911355]; cisplatin [PMID 27392435]; copper(II) sulfate [PMID 19549813]; crocidolite asbestos [PMID 29626692]; cyclosporin A [PMID 27989131]; dibutyl phthalate [PMID 37356649]; dioxygen [PMID 24236059]; dorsomorphin [PMID 19625624, 27188386, 36044967]; doxorubicin [PMID 26721193, 29803840, 37062353]; entinostat [PMID 27188386]; geldanamycin [PMID 37481222]; gramine [PMID 23691032]; hexadecanoic acid [PMID 30547786]; metformin [PMID 16873680, 19052259, 21186350, 37481222]; methylarsonous acid [PMID 24625837]; nickel atom [PMID 24768652, 25583101]; nicotinamide [PMID 18482975]; oleic acid [PMID 30547786]; phenylmercury acetate [PMID 26272509, 27188386]; potassium chromate [PMID 22714537]; sodium arsenite [PMID 34032870].
PRKAA2 is affected by syringin [PMID 23691032]; telmisartan [PMID 37356649]; testosterone enanthate [PMID 17440010]; trichostatin A [PMID 24935251]; valproic acid [PMID 19101580, 22045034, 23179753, 24935251, 25979313, 26272509 and 2 more].